Mechanisms regulating CD4+ and CD4+CD25+forkhead box protein 3 (FoxP3) balance
Regulatory T cells and minimal change nephropathy: in the midst of a complex network. R. Bertelli, et al. Clin Exp Immunol. 2016 Feb;183(2):166-174. PMC4711159, F2

Mechanisms regulating CD4+ and CD4+CD25+forkhead box protein 3 (FoxP3) balance. An antigen‐presenting cell (APC) cell interacts with both CD4+ and CD4+CD25+FoxP3 by means of the same ligands, i.e. the T cell receptor (TCR)/CD4/CD3 that interacts with the major histocompatibility complex (MHC) II complex and CD80/86 and CD40. The former molecules, i.e. TCR/CD4/CD3, are present on both CD4+ and CD4+CD25+FoxP3 and does not represent a regulatory mechanism; this route activates the Signal 1 pathway. At variance, CD80/86 interact with CD4+CD25+FoxP3 cells: in the former case, i.e. CD4+, CD80/86 interacts with CD28 and constitutes a positive stimulus for CD4+ expansion (in black), whereas it interacts preferentially with cytotoxic T lymphocyte antigen 4 (CTLA‐4) in CD4+CD25+FoxP3 and represents an inhibitory mechanism (in purple). Actually, regulatory CD4+CD25+FoxP3 cells contain both CD28 and CTLA‐4 in a ratio of 1 : 2 that implies that negative regulatory mechanisms prevail in these cells and block the Signal 2 pathway that is necessary for activating CD4+ effector cells. CD40–CD40L has the same expression in both cell lineages and does not represent a regulatory mechanism.

Automatic matches of the figure's words to Homo sapiens gene names (unchecked): FOXP3, CD4, IL2, CTLA4, CD28, CD40, CD80, CD86, APC
